Type: small molecule
Organism: Homo sapiens

Curated causal relations that act on it:
- Translation release factor ERF1-ERF3 (complex: GTP, GSPT1, ETF1) up-regulates the quantity of [this small molecule] by chemical modification.
  Evidence (PMID 29735640; Homo sapiens): Termination of mRNA translation occurs when a stop codon enters the A site of the ribosome, and in eukaryotes is mediated by release factors eRF1 and eRF3, which form a ternary eRF1/eRF3–guanosine triphosphate (GTP) complex. eRF1 recognizes the stop codon, and after hydrolysis of GTP by eRF3, mediates release of the nascent peptide.

Regulated entity: protein polypeptide chain
Identifier: CHEBI:16541